# Gap junction protein
Organism: Homo sapiens
Source: NeuronChatDB

Ligand -> receptor pairs (+ joins subunits):
1. GJA1 -> GJA1
2. GJA3 -> GJA3
3. GJA4 -> GJA4
4. GJA5 -> GJA5
5. GJA8 -> GJA8
6. GJA10 -> GJA10
7. GJB1 -> GJB1
8. GJB2 -> GJB2
9. GJB3 -> GJB3
10. GJB4 -> GJB4
11. GJB5 -> GJB5
12. GJB6 -> GJB6
13. GJC1 -> GJC1
14. GJC2 -> GJC2
15. GJC3 -> GJC3
16. GJD2 -> GJD2
17. GJD3 -> GJD3
18. GJD4 -> GJD4
19. GJE1 -> GJE1

Ligand-side genes: GJA1 (Gap junction alpha-1 protein); GJA10 (Gap junction alpha-10 protein); GJA3 (Gap junction alpha-3 protein); GJA4 (Gap junction alpha-4 protein); GJA5 (Gap junction alpha-5 protein); GJA8 (Gap junction alpha-8 protein); GJB1 (Gap junction beta-1 protein); GJB2 (Gap junction beta-2 protein); GJB3 (Gap junction beta-3 protein); GJB4 (Gap junction beta-4 protein); GJB5 (Gap junction beta-5 protein); GJB6 (Gap junction beta-6 protein); GJC1 (Gap junction gamma-1 protein); GJC2 (Gap junction gamma-2 protein); GJC3 (Gap junction gamma-3 protein); GJD2 (Gap junction delta-2 protein); GJD3 (Gap junction delta-3 protein); GJD4 (Gap junction delta-4 protein); GJE1 (Gap junction epsilon-1 protein)
Receptor genes: GJA1 (Gap junction alpha-1 protein); GJA10 (Gap junction alpha-10 protein); GJA3 (Gap junction alpha-3 protein); GJA4 (Gap junction alpha-4 protein); GJA5 (Gap junction alpha-5 protein); GJA8 (Gap junction alpha-8 protein); GJB1 (Gap junction beta-1 protein); GJB2 (Gap junction beta-2 protein); GJB3 (Gap junction beta-3 protein); GJB4 (Gap junction beta-4 protein); GJB5 (Gap junction beta-5 protein); GJB6 (Gap junction beta-6 protein); GJC1 (Gap junction gamma-1 protein); GJC2 (Gap junction gamma-2 protein); GJC3 (Gap junction gamma-3 protein); GJD2 (Gap junction delta-2 protein); GJD3 (Gap junction delta-3 protein); GJD4 (Gap junction delta-4 protein); GJE1 (Gap junction epsilon-1 protein)